all-trans-10'-apo-beta-carotenal + O2 = beta-ionone + 4,9-dimethyldodeca-2,4,6,8,10-pentaenedial
Rhea reaction RHEA:68452

Participants:
- all-trans-10'-apo-beta-carotenal [10'-apo-β-carotenal]: CHEBI:53153; formula C27H36O, charge 0; SMILES CC1=C(/C=C/C(C)=C/C=C/C(C)=C/C=C/C=C(C)/C=C/C=O)C(C)(C)CCC1
- O2 [dioxygen]: CHEBI:15379; formula O2, charge 0; SMILES O=O
- beta-ionone [β-ionone]: CHEBI:32325; formula C13H20O, charge 0; SMILES CC(=O)/C=C/C1=C(C)CCCC1(C)C
- 4,9-dimethyldodeca-2,4,6,8,10-pentaenedial: CHEBI:53171; formula C14H16O2, charge 0; SMILES CC(/C=C/C=O)=C\C=C\C=C(C)\C=C\C=O
Reaction SMILES (left to right): [H]C(=O)/C=C/C(C)=C/C=C/C=C(C)/C=C/C=C(C)/C=C/C1=C(C)CCCC1(C)C.O=O>>CC(=O)/C=C/C1=C(C)CCCC1(C)C.[H]C(=O)/C=C/C(C)=C/C=C/C=C(C)/C=C/C([H])=O
Status: approved, chemically balanced.

Enzymes curated in Swiss-Prot (5 proteins, 5 organisms):
- Mus musculus (Mouse): Bco2, Carotenoid-cleaving dioxygenase, mitochondrial (Q99NF1; physiological direction left-to-right; experimental; PMID:21106934)
- Mustela putorius furo (European domestic ferret) (Mustela furo): BCO2, Carotenoid-cleaving dioxygenase, mitochondrial (Q6QT07; physiological direction left-to-right; experimental; PMID:21081106)
- Homo sapiens (Human): BCO2, Carotenoid-cleaving dioxygenase, mitochondrial (Q9BYV7; physiological direction left-to-right; by similarity)
- Macaca fascicularis (Crab-eating macaque) (Cynomolgus monkey): BCO2, Carotenoid-cleaving dioxygenase, mitochondrial (Q8HXG8; physiological direction left-to-right; by similarity)
- Pongo abelii (Sumatran orangutan) (Pongo pygmaeus abelii): BCO2, Carotenoid-cleaving dioxygenase, mitochondrial (Q5RF16; physiological direction left-to-right; by similarity)

Literature: PMID:21106934, PMID:21081106
